RHEA:45340: [Wnt protein] O-palmitoleoyl-L-serine hydrolase

Enzyme classification: EC 3.1.1.98, [Wnt protein] O-palmitoleoyl-L-serine hydrolase
Equation: [Wnt protein]-O-(9Z)-hexadecenoyl-L-serine + H2O = [Wnt protein]-L-serine + (9Z)-hexadecenoate + H(+)
Participants:
- [Wnt protein]-O-(9Z)-hexadecenoyl-L-serine: GENERIC:11171; reactive part O-[(9Z)-hexadecenoyl]serine residue (CHEBI:85189)
- H2O [water]: CHEBI:15377; formula H2O, charge 0; SMILES O
- [Wnt protein]-L-serine: GENERIC:11170; reactive part L-serine residue (CHEBI:29999)
- (9Z)-hexadecenoate [palmitoleate]: CHEBI:32372; formula C16H29O2, charge -1; SMILES CCCCCC/C=C\CCCCCCCC(=O)[O-]
- H(+) [hydron]: CHEBI:15378; formula H, charge 1; SMILES [H+]
Reaction SMILES (left to right): *N[C@@H](COC(=O)CCCCCCC/C=C\CCCCCC)C(*)=O.[H]O[H]>>*N[C@@H](CO)C(*)=O.CCCCCC/C=C\CCCCCCCC(=O)[O-].[H+]
Status: approved, chemically balanced.
Gene Ontology function: GO:1990699 palmitoleyl hydrolase activity
Cross-references: KEGG R11202; MetaCyc RXN-16482

Enzymes curated in Swiss-Prot (8 proteins, 6 organisms):
- Homo sapiens (Human): NOTUM, Palmitoleoyl-protein carboxylesterase NOTUM (Q6P988; experimental; PMID:25731175)
- Danio rerio (Zebrafish) (Brachydanio rerio): notum1a, Palmitoleoyl-protein carboxylesterase notum1a (C5H5C4; by similarity)
- Drosophila melanogaster (Fruit fly): Notum, Palmitoleoyl-protein carboxylesterase NOTUM (Q9VUX3; by similarity)
- Mus musculus (Mouse): Notum, Palmitoleoyl-protein carboxylesterase NOTUM (Q8R116; by similarity)
- Schmidtea mediterranea (Freshwater planarian flatworm): notum, Palmitoleoyl-protein carboxylesterase NOTUM (F8U830; by similarity)
- Xenopus laevis (African clawed frog): notum2, Palmitoleoyl-protein carboxylesterase notum2 (A0A0D3QS97; by similarity); notum1', Palmitoleoyl-protein carboxylesterase notum1' (A0A0D3QS98; by similarity); notum1, Palmitoleoyl-protein carboxylesterase notum1 (A0A0D3QS99; by similarity)

Literature: PMID:25731175
